MNXR173159: Galactosylglycerol galactohydrolase

Reaction: 3-beta-D-galactosyl-sn-glycerol (MNXM1105770) + H2O (WATER) = beta-D-galactose (MNXM112) + glycerol (MNXM89612)
Mass and charge balanced.
EC numbers: 3.2.1.22 (alpha-galactosidase)

The same reaction in each source database:
- ModelSEED rxn15142 (Galactosylglycerol galactohydrolase; R01104): H2O + Galactosylglycerol = Glycerol + beta D-Galactose
